MNXR161616: Phospholipid: diacylglycerol acyltransferase (14:0/20:5(5Z,8Z,11Z,14Z,17Z)/22:6(4Z,7Z,10Z,13Z,16Z,19Z))

Reaction: 1,2-Diacyl-sn-glycerol(14:0/20:5(5Z,8Z,11Z,14Z,17Z)) (MNXM1091508) + Phosphatidylcholine(18:1(9Z)/22:6(4Z,7Z,10Z,13Z,16Z,19Z)) (MNXM1093775) = 1-18:1(9Z)-2-lysophosphatidylcholine (MNXM1091652) + Triacylglycerol (14:0/20:5(5Z,8Z,11Z,14Z,17Z)/22:6(4Z,7Z,10Z,13Z,16Z,19Z)) (MNXM1094170)
Not balanced or not checked.
Compounds:
- 1,2-Diacyl-sn-glycerol(14:0/20:5(5Z,8Z,11Z,14Z,17Z)) (MNXM1091508; biggM:12dgr140205n3)
- Phosphatidylcholine(18:1(9Z)/22:6(4Z,7Z,10Z,13Z,16Z,19Z)) (MNXM1093775; biggM:pc1819Z226n3)
- 1-18:1(9Z)-2-lysophosphatidylcholine (MNXM1091652; biggM:1agpc181)
- Triacylglycerol (14:0/20:5(5Z,8Z,11Z,14Z,17Z)/22:6(4Z,7Z,10Z,13Z,16Z,19Z)) (MNXM1094170; biggM:tag140205n3226n3)

The same reaction in each source database:
- BiGG PLDAGAT_MYRS_EPA_DHA_PC_5_c (Phospholipid: diacylglycerol acyltransferase (14:0/20:5(5Z,8Z,11Z,14Z,17Z)/22:6(4Z,7Z,10Z,13Z,16Z,19Z))): 1-18:1(9Z)-2-lysophosphatidylcholine + Triacylglycerol (14:0/20:5(5Z,8Z,11Z,14Z,17Z)/22:6(4Z,7Z,10Z,13Z,16Z,19Z)) = 1,2-Diacyl-sn-glycerol(14:0/20:5(5Z,8Z,11Z,14Z,17Z)) + Phosphatidylcholine(18:1(9Z)/22:6(4Z,7Z,10Z,13Z,16Z,19Z))
